XAV939
Chlorocebus, Comparative Toxicogenomics Database, MeSH C544261

Effects on cell and tissue processes:
- XAV939 results in decreased cell-cell adhesion, in Vero Cells (PMID 25332845)
- [XAV939 results in decreased protein poly-ADP-ribosylation] which results in decreased cell-cell adhesion, in Vero Cells (PMID 25332845)
- XAV939 results in decreased protein poly-ADP-ribosylation, in Vero Cells (PMID 25332845)
